Functional roles, each with the reactions it catalyses.

Carbamoyl-phosphate synthase large chain (EC 6.3.5.5)
  H2O + 2 ATP + L-Glutamine + H2CO3 <=> 2 ADP + Phosphate + L-Glutamate + 2 H+ + Carbamoylphosphate (rxn00414)
Carbamoyl-phosphate synthase small chain (EC 6.3.5.5)
  H2O + 2 ATP + L-Glutamine + H2CO3 <=> 2 ADP + Phosphate + L-Glutamate + 2 H+ + Carbamoylphosphate (rxn00414)
Aspartate carbamoyltransferase (EC 2.1.3.2)
  L-Aspartate + Carbamoylphosphate <=> Phosphate + H+ + N-Carbamoyl-L-aspartate (rxn01018)
Aspartate carbamoyltransferase regulatory chain (PyrI)
  L-Aspartate + Carbamoylphosphate <=> Phosphate + H+ + N-Carbamoyl-L-aspartate (rxn01018)
Dihydroorotase (EC 3.5.2.3)
  H2O + S-Dihydroorotate <=> H+ + N-Carbamoyl-L-aspartate (rxn01465)
Orotidine 5'-phosphate decarboxylase (EC 4.1.1.23)
  H+ + Orotidylic acid => CO2 + UMP (rxn00710)
Pyrimidine operon regulatory protein PyrR
  PPi + UMP <=> Uracil + PRPP (rxn00711)
Uracil phosphoribosyltransferase (EC 2.4.2.9)
  PPi + UMP <=> Uracil + PRPP (rxn00711)
Uracil permease
  H+ [outside] + Uracil [outside] <=> H+ [inside] + Uracil [inside] (rxn05197)
Orotate phosphoribosyltransferase (EC 2.4.2.10)
  PPi + Orotidylic acid <=> PRPP + Orotate (rxn01362)
Dihydroorotate dehydrogenase (EC 1.3.3.1)
  S-Dihydroorotate + Ubiquinone-8 => Orotate + Ubiquinol-8 (rxn08335)
  S-Dihydroorotate + Menaquinone 8 <=> Orotate + Menaquinol 8 (rxn08336)
Dihydroorotate dehydrogenase electron transfer subunit (EC 1.3.3.1)
  S-Dihydroorotate + Ubiquinone-8 => Orotate + Ubiquinol-8 (rxn08335)
  S-Dihydroorotate + Menaquinone 8 <=> Orotate + Menaquinol 8 (rxn08336)
Dihydroorotate dehydrogenase, catalytic subunit (EC 1.3.3.1)
  S-Dihydroorotate + Ubiquinone-8 => Orotate + Ubiquinol-8 (rxn08335)
  S-Dihydroorotate + Menaquinone 8 <=> Orotate + Menaquinol 8 (rxn08336)

The SEED subsystem above is De Novo Pyrimidine Synthesis.
Class: Nucleosides and Nucleotides